Category: Glioma cell lines
Organism: Homo sapiens
Source: UniProt tissue, tissue

Members (7):
BCAS3, EPHA2, IFITM1, MIA, PEG3, PHF19, TDH